Probable glycerophosphodiester phosphodiesterase YPL206C (PGC1, YPL206C, UniProt Q08959)

Organism: Saccharomyces cerevisiae S288C
EC: 3.1.4.-
Location: Endoplasmic reticulum membrane; Single-pass type IV membrane protein (Potential).
General function: Involved in glycerophosphodiester phosphodiesterase activity
Specific function: Probable glycerophosphocholine glycerophosphodiesterase which may be responsible for the hydrolysis of intracellular glycerophosphocholine into glycerol-phosphate and choline. The choline is used for phosphatidyl-choline synthesis

Pathways
Glycerophospholipid metabolism (PW002493); Glycerophospholipid metabolism (ec00564)

Reactions
water + phosphatidylglycerol <=> Glycerol 3-phosphate + DG(16:0/16:0/0:0)

Metabolites
Glycerol 3-phosphate; Choline; Glycerophosphocholine; water; sn-glycerol 3-phosphate

Gene Ontology
Function: phosphoric diester hydrolase activity; glycerophosphodiester phosphodiesterase activity; catalytic activity; hydrolase activity; hydrolase activity, acting on ester bonds; phosphoric ester hydrolase activity
Process: metabolic process; primary metabolic process; small molecule metabolic process; alcohol metabolic process; polyol metabolic process; alditol metabolic process; glycerol metabolic process; lipid metabolic process

References
PMID 9169875, PMID 12514182, PMID 14562095, PMID 14562106, PMID 16141200, PMID 16172116